Relations of Homo sapiens BCL9 in Comparative Toxicogenomics Database, through Pathway Commons
Gene-to-gene relations here were derived automatically, often by joining two papers through a shared chemical. They need not mean that one gene acts on the other.

BCL9 changes the state of CASP3 [PMID 31112718]; CASP9 [PMID 31112718].
BCL9 controls expression of BAX [PMID 31112718]; BCL2 [PMID 31112718]; BECN1 [PMID 31112718]; CCND1 [PMID 31112718]; SQSTM1 [PMID 31112718]; TP53 [PMID 31112718].
BCL9 has its state changed by AQP7 [PMID 11972053, 32406909]; AQP9 [PMID 11972053, 19341753, 32406909]; AS3MT [PMID 28537708, 32406909]; CTSL [PMID 23968587, 32406909]; GSTO1 [PMID 16930657, 32406909]; PNP [PMID 12928150, 19248796, 32406909]; SLCO1B1 [PMID 16479312, 32406909].
BCL9 is affected by CGP 52608 [PMID 28238834]; Delta(9)-tetrahydrocannabinol [PMID 29691375]; Enterolactone [PMID 19167446]; FR900359 [PMID 37730182]; aflatoxin B1 [PMID 27153756, 30157460]; arsenite(3-) [PMID 32406909]; atrazine [PMID 22378314]; benzo[a]pyrene [PMID 27901495, 30157460]; benzo[e]pyrene [PMID 30157460]; bisphenol A [PMID 31601247]; bisphenol F [PMID 31601247]; cadmium atom [PMID 35301059]; caffeine [PMID 35688186]; cannabidiol [PMID 27918106]; chromium(6+) [PMID 17382205]; coumestrol [PMID 19167446]; dicrotophos [PMID 28302478]; disodium selenite [PMID 18175754]; doxorubicin [PMID 29803840]; fulvestrant [PMID 31601247]; irinotecan [PMID 15956246]; methapyrilene [PMID 30157460]; methyl methanesulfonate [PMID 23649840]; nickel sulfate [PMID 17382205]; potassium chromate [PMID 17382205].
BCL9 is affected by sunitinib [PMID 31533062]; urethane [PMID 28818685].
BCL9 is in a complex with G3BP1; RORA.